A compound

[Properties]
Formula: C3H5N3
Exact mass: 83.0483
Mol weight: 83.09

[Reactions]
this compound + H2O <=> Imidazolone + Ammonia (R04731, EC 3.5.4.8)
this compound + CO2 <=> 5-Amino-4-imidazole carboxylate (R04732, EC 4.1.1.-)

[Pathways]
Purine metabolism (map00230)
Metabolic pathways (map01100)

The compound described above: 5-Aminoimidazole
KEGG compound C05239
Also called: Aminoimidazole; 4-Aminoimidazole

[Cross-references]
CAS: 4919-03-3
PubChem: 7633
ChEBI: 16607
J-GLOBAL: J507.002C
